capsule polysaccharide biosynthesis locus of Bacteroides fragilis (PUL0492)
============================================================

Experimentally studied polysaccharide utilization locus (dbCAN-PUL).
Substrate: capsule polysaccharide
Direction: biosynthesis
Organism: Bacteroides fragilis
Genome: NC_016776.1, 4414951-4441284
Loci: BF638R_3750-BF638R_3775
Evidence: sequence homology analysis, microscopy
PMID: 20829291
CAZyme families: GT2,GT0
Paper: Twenty-eight divergent polysaccharide loci specifying within- and amongst-strain capsule diversity in three strains of Bacteroides fragilis. 20829291, Microbiology (Reading). 2010 Nov;156(Pt 11):3255-3269. doi: 10.1099/mic.0.042978-0. Epub 2010 Sep 9.

Comparison of the complete genome sequence of Bacteroides fragilis 638R, originally isolated in the USA, was made with two previously sequenced strains isolated in the UK (NCTC 9343) and Japan (YCH46). The presence of 10 loci containing genes associated with polysaccharide (PS) biosynthesis, each including a putative Wzx flippase and Wzy polymerase, was confirmed in all three strains, despite a lack of cross-reactivity between NCTC 9343 and 638R surface PS-specific antibodies by immunolabelling and microscopy. Genomic comparisons revealed an exceptional level of PS biosynthesis locus diversity. Of the 10 divergent PS-associated loci apparent in each strain, none is similar between NCTC 9343 and 638R. YCH46 shares one locus with NCTC 9343, confirmed by mAb labelling, and a second different locus with 638R, making a total of 28 divergent PS biosynthesis loci amongst the three strains. The lack of expression of the phase-variable large capsule (LC) in strain 638R, observed in NCTC 9343, is likely to be due to a point mutation that generates a stop codon within a putative initiating glycosyltransferase, necessary for the expression of the LC in NCTC 9343. Other major sequence differences were observed to arise from different numbers and variety of inserted extra-chromosomal elements, in particular prophages. Extensive horizontal gene transfer has occurred within these strains, despite the presence of a significant number of divergent DNA restriction and modification systems that act to prevent acquisition of foreign DNA. The level of amongst-strain diversity in PS biosynthesis loci is unprecedented.

Genes in order:

BF638R_RS18025, 1-954 (-)
BF638R_RS18030, 979-1992 (-)
BF638R_RS18035, 1998-2990 (-)
BF638R_RS18040, 2994-3848 (-)
BF638R_RS18045, 3862-4983 (-)
BF638R_RS18050 (wecB), 4987-6156 (-)
BF638R_RS18055, 6179-7405 (-)
BF638R_RS18060, 7392-8675 (-): transporter, TC 2.A.66.2.13
BF638R_RS18065, 8680-10524 (-)
BF638R_RS18070, 10527-11615 (-)
BF638R_RS18075, 11619-12890 (-)
BF638R_RS18080, 12892-13875 (-): CAZyme, GT2 + GT2_Glycos_transf_2
BF638R_RS18085 (pseI), 13877-14905 (-)
BF638R_RS18090 (pseG), 14905-16311 (-): CAZyme, GT0
BF638R_RS18105, 18427-19260 (-)
BF638R_RS18110 (pseC), 19261-20424 (-): signal transduction protein, Aminotran_1_2
BF638R_RS18115 (pseB), 20431-21456 (-): transporter, TC 9.B.18.2.1
BF638R_RS18120, 21461-22591 (-)
BF638R_RS18125, 22607-23701 (-): transporter, TC 9.B.18.2.1
BF638R_RS18140, 25254-25736 (-)
BF638R_RS18145 (updY), 25795-26334 (-)